Pathway figure: Key regulators of the mammalian target of rapamycin signaling pathway
Paper: Targeted therapies in epithelial ovarian cancer: Molecular mechanisms of action. Hiroaki Itamochi. World J Biol Chem. 2010 Jul 26;1(7):209-220. PMC3083967, F5
Candidate Homo sapiens genes, from OCR of the figure and alias matching: SGK1, PTEN, MTOR, RICTOR, TSC2, TSC1

Caption: Key regulators of the mammalian target of rapamycin signaling pathway. Mammalian target of rapamycin (mTOR) forms the catalytic core of two functionally distinct complexes, mTOR complex 1 (mTORC1) and mTORC2. Diverse environmental factors, including growth factors (e.g. insulin, insulin-like growth factor 1 and epidermal growth factor) and stresses (e.g. hypoxia or energy) promote mTORC1-dependent cell growth and down-regulate autophagy. The negative feedback loop signals of mTORC1/p70-S6 kinase 1 (S6K1) suppress the mTORC2/Akt signaling pathway. PTEN: Phosphatase and tensin homolog deleted from chromosome 10; TSC: Tuberous sclerosis complex; Raptor: Regulatory-associated protein of mTOR; Rictor: Rapamycin-insensitive companion of mTOR; MEK: Mitogen-activated protein kinase kinase; RSK: Ribosomal s6 kinase; PRAS40: Proline-rich PKB/Akt substrate of 40 kDa; ATG1: Autophagy-related gene 1; PKCα: Protein kinase C α; SGK1: Serine/threonine-protein kinase 1; GSK-3: Glycogen synthase kinase 3; REDD1: Regulated in development and DNA damage responses 1; AMPK: AMP-activated protein kinase; LKB1: Liver kinase B1; MAPK: Mitogen-activated protein kinase; PI3K: Phosphatidylinositol 3,4,5-kinase; P: Phosphate.
